Ligand: EFNB2
Organism: Homo sapiens
Protein name: Ephrin-B2

Receptors in cell-cell communication lists:
EPHB4 (Ephrin type-B receptor 4): listed by Baccin 2019 (via LIANA), CellCall (via LIANA), CellChatDB (via LIANA), CellChatDB v2, CellPhoneDB v5, CellTalkDB, Cellinker (via LIANA), ConnectomeDB2025, EMBRACE (via LIANA), HPMR (via LIANA), ICELLNET v2, LIANA consensus, LRdb, NicheNet v1, NicheNet v2, OmniPath ligrecextra, Pavlicev 2017, Ramilowski 2015, Raredon 2019, connectomeDB2020, iTALK; EPHB signalling; cell-cell contact; Signaling by Ephrin; ligand-receptor; Growth factor: Ephrins; plasma membrane ligand; literature supported; stimulation; Ephrins; PMID 15114347, 24003208, 7534404, 12051776, 9718367, 16357318, 22568954, 24348920, 11114742, 16867992, 9576626, 33961781, 18988627, 26481148, 23331499
EPHB1 (Ephrin type-B receptor 1): listed by Baccin 2019 (via LIANA), CellCall (via LIANA), CellChatDB (via LIANA), CellChatDB v2, CellPhoneDB v5, CellTalkDB, Cellinker (via LIANA), ConnectomeDB2025, EMBRACE (via LIANA), HPMR (via LIANA), ICELLNET v2, LIANA consensus, LRdb, NicheNet v1, NicheNet v2, OmniPath ligrecextra, Pavlicev 2017, Ramilowski 2015, connectomeDB2020, iTALK; EPHB signalling; cell-cell contact; Signaling by Ephrin; ligand-receptor; Growth factor: Ephrins; plasma membrane ligand; literature supported; stimulation; PMID 15114347, 24003208, 9330863, 10066262, 8559144, 15777695, 22568954, 11114742, 9576626, 23331499
EPHB2 (Ephrin type-B receptor 2): listed by Baccin 2019 (via LIANA), CellCall (via LIANA), CellChatDB (via LIANA), CellChatDB v2, CellPhoneDB v5, CellTalkDB, Cellinker (via LIANA), ConnectomeDB2025, EMBRACE (via LIANA), ICELLNET v2, LIANA consensus, LRdb, NicheNet v1, NicheNet v2, OmniPath ligrecextra, Pavlicev 2017, Ramilowski 2015, Raredon 2019, connectomeDB2020, iTALK; EPHB signalling; cell-cell contact; Signaling by Ephrin; ligand-receptor; Growth factor: Ephrins; plasma membrane ligand; inferred from the human pair; literature supported; stimulation; Ephrins; PMID 15114347, 24003208, 9330863, 11780069, 18713744, 22568954, 11114742, 9267020, 28719605, 33961781, 23331499
EPHA4 (Ephrin type-A receptor 4): listed by Baccin 2019 (via LIANA), CellChatDB (via LIANA), CellChatDB v2, CellPhoneDB v5, CellTalkDB, Cellinker (via LIANA), ConnectomeDB2025, EMBRACE (via LIANA), ICELLNET v2, LIANA consensus, LRdb, NicheNet v1, NicheNet v2, OmniPath ligrecextra, Pavlicev 2017, Ramilowski 2015, Raredon 2019, connectomeDB2020, iTALK; EPHB signalling; cell-cell contact; Signaling by Ephrin; ligand-receptor; Growth factor: Ephrins; plasma membrane ligand; inferred from the human pair; literature supported; stimulation; Ephrins; PMID 15114347, 24003208, 9330863, 12761826, 22568954, 19836338, 19875447
EPHB3 (Ephrin type-B receptor 3): listed by Baccin 2019 (via LIANA), CellCall (via LIANA), CellChatDB (via LIANA), CellChatDB v2, CellPhoneDB v5, CellTalkDB, Cellinker (via LIANA), ConnectomeDB2025, EMBRACE (via LIANA), ICELLNET v2, LIANA consensus, LRdb, NicheNet v1, NicheNet v2, OmniPath ligrecextra, Pavlicev 2017, Ramilowski 2015, connectomeDB2020, iTALK; EPHB signalling; cell-cell contact; Signaling by Ephrin; ligand-receptor; Growth factor: Ephrins; plasma membrane ligand; inferred from the human pair; literature supported; stimulation; PMID 15114347, 24003208, 9330863, 22568954, 11114742, 8559144, 23331499, 9576626
EPHB6 (Ephrin type-B receptor 6): listed by Baccin 2019 (via LIANA), CellCall (via LIANA), CellPhoneDB v5, CellTalkDB, Cellinker (via LIANA), ConnectomeDB2025, EMBRACE (via LIANA), ICELLNET v2, LIANA consensus, LRdb, NicheNet v1, NicheNet v2, OmniPath ligrecextra, Pavlicev 2017, Ramilowski 2015, connectomeDB2020, iTALK; Signaling by Ephrin; ligand-receptor; Growth factor: Ephrins; plasma membrane ligand; literature supported; PMID 15114347, 24003208, 10648835, 22568954, 11114742
EPHA3 (Ephrin type-A receptor 3): listed by Baccin 2019 (via LIANA), CellTalkDB, Cellinker (via LIANA), ConnectomeDB2025, EMBRACE (via LIANA), LIANA consensus, LRdb, NicheNet v1, NicheNet v2, OmniPath ligrecextra, Ramilowski 2015, connectomeDB2020, iTALK; plasma membrane ligand; inferred from the human pair; literature supported; predicted; stimulation; PMID 8559144, 9195962, 32589946, 23331499
EPHA6 (Ephrin type-A receptor 6): listed by Baccin 2019 (via LIANA), CellTalkDB, ConnectomeDB2025, EMBRACE (via LIANA), LIANA consensus, LRdb, NicheNet v1, NicheNet v2, OmniPath ligrecextra, Ramilowski 2015, connectomeDB2020, iTALK; plasma membrane ligand; literature supported; predicted; PMID 10648835
GRM1 (Metabotropic glutamate receptor 1): listed by Baccin 2019 (via LIANA), CellTalkDB, Cellinker (via LIANA), ConnectomeDB2025, EMBRACE (via LIANA), LIANA consensus, LRdb, NicheNet v2, OmniPath ligrecextra, Ramilowski 2015, connectomeDB2020, iTALK; plasma membrane ligand; inferred from the human pair; literature supported; PMID 15745950
GRM5 (Metabotropic glutamate receptor 5): listed by Baccin 2019 (via LIANA), CellTalkDB, Cellinker (via LIANA), ConnectomeDB2025, EMBRACE (via LIANA), LIANA consensus, LRdb, NicheNet v2, OmniPath ligrecextra, Ramilowski 2015, connectomeDB2020, iTALK; plasma membrane ligand; inferred from the human pair; literature supported; PMID 15745950
PECAM1 (Platelet endothelial cell adhesion molecule): listed by Baccin 2019 (via LIANA), CellTalkDB, Cellinker (via LIANA), EMBRACE (via LIANA), LIANA consensus, LRdb, NicheNet v1, NicheNet v2, OmniPath ligrecextra, Ramilowski 2015, connectomeDB2020, iTALK; plasma membrane ligand; literature supported; predicted; PMID 16357318
RHBDL2 (Rhomboid-related protein 2): listed by CellTalkDB, Cellinker (via LIANA), EMBRACE (via LIANA), LIANA consensus, LRdb, NicheNet v2, OmniPath ligrecextra, Ramilowski 2015, connectomeDB2020, iTALK; plasma membrane ligand; literature supported; PMID 15047175
EPHA8 (Ephrin type-A receptor 8): listed by Cellinker (via LIANA), NicheNet v1, NicheNet v2; predicted
EPHA10 (Ephrin type-A receptor 10): listed by Cellinker (via LIANA), NicheNet v2
FCRL1 (Fc receptor-like protein 1): listed by Cellinker (via LIANA), NicheNet v2
KIR2DS3 (Killer cell immunoglobulin-like receptor 2DS3): listed by Cellinker (via LIANA), NicheNet v2
TCTN2 (Tectonic-2): listed by Cellinker (via LIANA), NicheNet v2
C19orf38: listed by NicheNet v2
CD99 (CD99 antigen): listed by NicheNet v1; predicted
EPHA1 (Ephrin type-A receptor 1): listed by NicheNet v1; predicted
EPHA2 (Ephrin type-A receptor 2): listed by NicheNet v1; predicted
EPHA5 (Ephrin type-A receptor 5): listed by NicheNet v1; predicted
EPHA7 (Ephrin type-A receptor 7): listed by NicheNet v1; predicted
F8WCM8: listed by OmniPath ligrecextra; PMID 10648835
FLT4 (Vascular endothelial growth factor receptor 3): listed by NicheNet v1; predicted
FZD5 (Frizzled-5): listed by NicheNet v1; predicted
FZD6 (Frizzled-6): listed by NicheNet v1; predicted
HIDE1 (Protein HIDE1): listed by Cellinker (via LIANA)
INSR (Insulin receptor): listed by NicheNet v1; predicted
KLRA1P: listed by NicheNet v2
LRP2 (Low-density lipoprotein receptor-related protein 2): listed by NicheNet v1; predicted
LRP6 (Low-density lipoprotein receptor-related protein 6): listed by NicheNet v1; predicted
LRP8 (Low-density lipoprotein receptor-related protein 8): listed by NicheNet v1; predicted
ROR2 (Tyrosine-protein kinase transmembrane receptor ROR2): listed by NicheNet v1; predicted
SDC1 (Syndecan-1): listed by NicheNet v1; predicted
SDC2 (Syndecan-2): listed by NicheNet v1; predicted
UNC5C (Netrin receptor UNC5C): listed by NicheNet v1; predicted